EC 5.2.1.8, peptidylprolyl isomerase (SABIO-RK enzyme)
Other names: peptidylproline cis-trans-isomerase; PPIase; peptide bond isomerase; peptidyl-prolyl cis-trans isomerase
Class: Isomerases > Cis-trans-isomerases > cis-trans-Isomerases

Reactions measured:
- Peptidylproline (omega=180) <-> Peptidylproline (omega=0)
- H2O + Succinyl-Ala-Ala-Pro-Phe-p-nitroanilide <-> 4-Nitroaniline + Succinyl-Ala-Ala-Pro-Phe
- nSKIP + PPIL1 <-> PPIL1-nSKIP complex